Possible Homo sapiens genes, matched automatically to the figure's text: ADH7, ADH4, ADH5, ADHFE1, ADH1C, ADH6, VSX1, ADH1B, ADH1A

Caption: Gene organization and proposed biosynthesis of a phosphonoformate-like compound in Frankia alni ACN14a. (A) Phosphonate biosynthetic gene cluster in F. alni ACN14a. Genes that are responsible for the production of hydroxyethylphosphonate are depicted in grey (minimal cassette consisting of phosphoenolpyruvate mutase ppm, phosphonopyruvate decarboxylase ppd and phosphonoacetaldehyde dehydrogenase adh). (B) Proposed pathway to a hitherto unknown phosphonate antibiotic.
Paper: Genomic basis for natural product biosynthetic diversity in the actinomycetes. Markus Nett, et al. Nat Prod Rep. ;26(11):1362-1384. PMC3063060, Fig. 9
Pathway figure: Gene organization and proposed biosynthesis of a phosphonoformate-like compound in Frankia alni ACN14a
